S-adenosyl-L-methionine biosynthesis in Mycoplasmopsis pulmonis (strain UAB CTIP) (Mycoplasma pulmonis)

Class: Amino-acid biosynthesis

Sub-pathway: S-adenosyl-L-methionine from L-methionine
Step 1 of 1: S-adenosylmethionine synthase, gene metK (MYPU_7020), UniProt Q98PM0, EC 2.5.1.6
  L-methionine + ATP + H2O = S-adenosyl-L-methionine + phosphate + diphosphate [RHEA:21080]
  Cofactors: Mg(2+), K(+)
  Location: Cytoplasm
  Evidence for the pathway: by sequence model
